octopine degradation

1 reaction in ModelSEED biochemistry, ordered through shared intermediates.

1. D-octopine dehydrogenase (rxn19376): H2O + Octopine + Acceptor <=> Pyruvate + L-Arginine + Donor-H2. EC 1.5.1.11

Classes: Nitrogen Containing Secondary Compound Degradation; Secondary Metabolite Degradation; Degradation/Utilization/Assimilation